MNXR146460: 3-Oxo-5Alpha-Steroid 4-Dehydrogenase (NADP+)

Reaction: testosterone + H(+) + NADPH = NADP(+) + 17beta-hydroxy-5alpha-androstan-3-one
Mass and charge balanced.
Compounds:
- testosterone (MNXM1363892; chebi:17347), C19H28O2, charge 0, SMILES C[C@]12CC[C@H]3[C@@H](CCC4=CC(=O)CC[C@@]43C)[C@@H]1CC[C@@H]2O
- H(+) (MNXM1; mnx:PROTON), H, charge 1, SMILES [H+]
- NADPH (MNXM738702; chebi:57783), C21H26N7O17P3, charge -4, SMILES NC(=O)C1=CN([C@@H]2O[C@H](COP(=O)([O-])OP(=O)([O-])OC[C@H]3O[C@@H](N4C=NC5=C4N=CN=C5N)[C@H](OP(=O)([O-])[O-])[C@@H]3O)[C@@H](O)[C@H]2O)C=CC1
- NADP(+) (MNXM5; chebi:58349), C21H25N7O17P3, charge -3, SMILES NC(=O)C1=CC=C[N+]([C@@H]2O[C@H](COP(=O)([O-])OP(=O)([O-])OC[C@H]3O[C@@H](N4C=NC5=C4N=CN=C5N)[C@H](OP(=O)([O-])[O-])[C@@H]3O)[C@@H](O)[C@H]2O)=C1
- 17beta-hydroxy-5alpha-androstan-3-one (MNXM730284; chebi:16330), C19H30O2, charge 0, SMILES C[C@]12CCC(=O)C[C@@H]1CC[C@@H]1[C@@H]2CC[C@]2(C)[C@@H](O)CC[C@@H]12
EC numbers: 1.1.1; 1.3.1.22 (3-oxo-5alpha-steroid 4-dehydrogenase (NADP(+))); 1.3.1.3 (Delta(4)-3-oxosteroid 5beta-reductase); 1.3.99.5 (3-oxo-5alpha-steroid 4-dehydrogenase (acceptor))

The same reaction in each source database:
- BiGG HMR_1976 (3-Oxo-5Alpha-Steroid 4-Dehydrogenase (NADP+)): Nicotinamide adenine dinucleotide phosphate + 5alpha-Dihydrotestosterone = H+ + Nicotinamide adenine dinucleotide phosphate - reduced + Tststerone c
- BiGG SR5ARr (3-oxo-5-alpha-steroid 4-dehydrogenase): Nicotinamide adenine dinucleotide phosphate + 5alpha-Dihydrotestosterone = H+ + Nicotinamide adenine dinucleotide phosphate - reduced + Tststerone c
- KEGG R02497 (dihydrotestosterone:NADP+ delta4-oxidoreductase): Dihydrotestosterone + NADP+ <=> Testosterone + NADPH + H+
- MetaCyc RXN66-343 (testosterone reductase): 5alpha-dihydrotestosterone + NADP+ <= testosterone + H+ + NADPH
- Rhea 50820: 17beta-hydroxy-5alpha-androstan-3-one + NADP(+) = testosterone + NADPH + H(+)
- SABIO-RK 11551: NADP+ + 5alpha-Androstane-17beta-ol-3-one = H+ + NADPH + Testosterone
- ModelSEED rxn26973 (testosterone reductase; RXN66-343.c; dihydrotestosterone:NADP+ delta4-oxidoreductase): NADPH + H+ + Testosterone = NADP + Androstanolone
- VMH HMR_1976: h + Nicotinamide adenine dinucleotide phosphate - reduced + testosterone => Nicotinamide adenine dinucleotide phosphate + 17beta-hydroxy-5alpha-androstan-3-one
- VMH SR5ARr: h + Nicotinamide adenine dinucleotide phosphate - reduced + testosterone => 17beta-hydroxy-5alpha-androstan-3-one + Nicotinamide adenine dinucleotide phosphate
